Relations of Homo sapiens PDSS1 in KEGG, through Pathway Commons
Pathway Commons derived these pairs by rule from the database's reactions. Any PMIDs belong to those reactions, and may not test the pair.

PDSS1 catalyses a step that follows the step catalysed by FDFT1.